Organism: Escherichia coli K-12 MG1655
Location: Cytoplasm (Probable)
General function: Involved in transporter activity
Specific function: The phosphoenolpyruvate-dependent sugar phosphotransferase system (sugar PTS), a major carbohydrate active -transport system, catalyzes the phosphorylation of incoming sugar substrates concomitantly with their translocation across the cell membrane. This system is involved in ascorbate transport

Reactions:
Protein N(pi)-phospho-L-histidine + Sugar <=> Protein histidine + Sugar phosphate (R03076)
Protein EIIA N(pi)-phospho-L-histidine + protein EIIB => protein EIIA + protein EIIB N(pi)-phospho-L-histidine/cysteine
Protein N(pi)-phospho-L-histidine + Ascorbic acid <=> Protein histidine + L-Ascorbate 6-phosphate
Ascorbic acid + HPr - phosphorylated => L-ascorbate 6-phosphate + HPr + L-Ascorbate 6-phosphate

Pathways:
Amino sugar and nucleotide sugar metabolism (ec00520); Ascorbate and aldarate metabolism (ec00053); Fructose and mannose metabolism (ec00051); Galactose metabolism (ec00052); Glycolysis / Gluconeogenesis (ec00010); Metabolic pathways (eco01100); Microbial metabolism in diverse environments (ec01120); Pentose phosphate pathway (ec00030); Starch and sucrose metabolism (ec00500)

Metabolites:
Ascorbic acid; L-Ascorbate 6-phosphate; Phosphoenolpyruvic acid; Pyruvic acid

Gene Ontology:
Function: cation transmembrane transporter activity; cation:sugar symporter activity; ion transmembrane transporter activity; solute:cation symporter activity; substrate-specific transmembrane transporter activity; sugar:hydrogen symporter activity; transmembrane transporter activity; transporter activity
Process: carbohydrate transport; establishment of localization; phosphoenolpyruvate-dependent sugar phosphotransferase system; transport

References:
PMID 9278503, PMID 7610040, PMID 12374842, PMID 14996803, PMID 16738553, PMID 12644495

Protein: Ascorbate-specific phosphotransferase enzyme IIA component (ulaC, b4195, UniProt P69820); also called PTS system ascorbate-specific EIIA component